Pathway figure: Coates’ synthesis of cMEPP from the protected D-threitol
Paper: Synthetic Routes to Methylerythritol Phosphate Pathway Intermediates and Downstream Isoprenoids. Sarah K Jarchow-Choy, et al. Curr Org Chem. 2014 Apr;18(8):1050-1072. PMC4082188, F21
